Landomycin E (cpd19948) in ModelSEED biochemistry

formula C37H44O14, charge 0, mass 712.0; SMILES Cc1cc(O)c2c(c1)C[C@@H](O)C1=C2C(=O)c2c(O)ccc(O[C@H]3C[C@@H](O)[C@H](O[C@H]4C[C@@H](O[C@H]5CC[C@H](O)[C@H](C)O5)[C@H](O)[C@@H](C)O4)[C@@H](C)O3)c2C1=O; InChIKey RYRHTBKDZLGPGI-VATHHNCSSA-N

KEGG C18685

Formed in:
- Landomycin D => Landomycin E (rxn16190)
Consumed in:
- Landomycin E => Landomycin J (rxn16201)